SLC25A5: innate immunity interactions
Curated in InnateDB. Organism: Homo sapiens.

ADRB2 interacts with SLC25A5 (physical association). coimmunoprecipitation, epithelial cell, embryonic kidney cell line, PMID 23798571; affinity chromatography technology, PMID 23798571
SMAD2 interacts with SLC25A5 (physical association). tandem affinity purification, keratinocyte, keratinocyte cell line, PMID 18729074; affinity chromatography technology, PMID 18729074